RHEA:64348: 2-oxo-3-[(8S)-epoxy-(2E,6E)-farnesyl]-6-(pyridin-3-yl)-2H-pyran-4-olate + H(+) = deacetylpyripyropene E

Left side:
- 2-oxo-3-[(8S)-epoxy-(2E,6E)-farnesyl]-6-(pyridin-3-yl)-2H-pyran-4-olate: CHEBI:149709; formula C25H30NO4, charge -1; SMILES C/C(=C\Cc1c([O-])cc(-c2cccnc2)oc1=O)CC/C=C(\C)CC[C@@H]1OC1(C)C
- H(+) [hydron]: CHEBI:15378; formula H, charge 1; SMILES [H+]
Right side:
- deacetylpyripyropene E: CHEBI:149710; formula C25H31NO4, charge 0; SMILES CC1(C)[C@@H](O)CC[C@]2(C)[C@H]3Cc4c(cc(-c5cccnc5)oc4=O)O[C@]3(C)CC[C@@H]12
Reaction SMILES (left to right): C/C(=C\CC1=C([O-])C=C(C2=CC=CN=C2)OC1=O)CC/C=C(\C)CC[C@@H]1OC1(C)C.[H+]>>[H][C@]12CC3=C(C=C(C4=CC=CN=C4)OC3=O)O[C@]1(C)CC[C@@]1([H])C(C)(C)[C@@H](O)CC[C@]21C
Status: approved, chemically balanced.

Enzymes curated in Swiss-Prot (1 proteins, 1 organisms):
- Aspergillus fumigatus (strain ATCC MYA-4609 / CBS 101355 / FGSC A1100 / Af293) (Neosartorya fumigata): pyr4, Terpene cyclase pyr4 (Q4WLD2; physiological direction left-to-right; experimental; PMID:20861902)

Literature: PMID:20861902
